FYN (Homo sapiens): relations recorded in INOH
These relations were computed from reaction records, so a cited paper may support only one of the underlying steps. Where INOH names a whole class, such as kinases, every member is listed, tested or not.

FYN changes the state of AKT1 [PMID 1374684, 1381348, 2466336, 2833705, 7543144, 7624799 and 118 more]; AKT2 [PMID 1374684, 1381348, 2466336, 2833705, 7543144, 7624799 and 123 more]; AKT3 [PMID 1374684, 1381348, 2466336, 2833705, 7543144, 7624799 and 118 more].
FYN controls phosphorylation of AKT1 [PMID 15996891, 16303314]; AKT2 [PMID 15996891, 16303314]; AKT3 [PMID 15996891, 16303314]; CD28 [PMID 7568038, 8673699, 14647476].